Target: RPS19BP1
Organism: Homo sapiens
Identifier: Q86WX3
Protein name: Active regulator of SIRT1

Regulation collected from pathway and interaction resources:
- AR (Androgen receptor) regulates transcription of RPS19BP1 [HTRIdb; PMID 20610535]
- Binding partners, no direction known: RPS19 [HINT, HPRD; PMID 16289379, 34516797]

Intercellular roles and location: intracellular